Curated chemical-gene interactions, Comparative Toxicogenomics Database
Organism: Danio rerio

The compound results in decreased expression of mRNA:
- ache, gfap, mbpa, shha, syn2a, tuba1b (PMID 30612050)

The compound results in increased expression of mRNA:
- gap43 (PMID 30612050)

The compound results in decreased expression of protein:
- syn2a (PMID 30612050)

Effects on cell and tissue processes:
- the compound results in decreased larval locomotory behavior, in Body Regions (PMID 30612050)
- the compound affects swimming behavior (PMID 25239634)

Compound: tri-(2-chloroisopropyl)phosphate (MeSH C072782)
